Bladder cancer (SBML model, repository biomodels-net/path2models)

Organism: Homo sapiens
Annotated as: KEGG hsa05219

Model of “Bladder cancer” in “Homo sapiens (human)”
The urothelium covers the luminal surface of almost the entire urinary tract, extending from the renal pelvis, through the ureter and bladder, to the proximal urethra. The majority of urothelial carcinoma are bladder carcinomas, and urothelial carcinomas of the renal pelvis and ureter account for only approximately 7% of the total. Urothelial tumours arise and evolve through divergent phenotypic pathways. Some tumours progress from urothelial hyperplasia to low-grade non-invasive superficial papillary tumours. More aggressive variants arise either from flat, high-grade carcinoma in situ (CIS) and progress to invasive tumours, or they arise de novo as invasive tumours. Low-grade papillary tumors frequently show a constitutive activation of the receptor tyrosine kinase-Ras pathway, exhibiting activating mutations in the HRAS and fibroblast growth factor receptor 3 (FGFR3) genes. In contrast, CIS and invasive tumors frequently show alterations in the TP53 and RB genes and pathways. Invasion and metastases are promoted by several factors that alter the tumour microenvironment, including the aberrant expression of E-cadherins (E-cad), matrix metalloproteinases (MMPs), angiogenic factors such as vascular endothelial growth factor (VEGF).
Original Entry
KGML comment: “Creation date: Mar 31, 2009 09:50:12 +0900 (JST)”
KGML version was: 0.71

Compartments: Bladder cancer (size 1)

Species
- Adherens junction: symbol qual_Adherens_junction; KEGG hsa04520; GO:0005912. Original Kegg Entry Adherens junction - Homo sapiens (human)
- HRAS: symbol qual_HRAS; KEGG hsa:3265; GeneID 3265; OMIM:190020; Ensembl ENSG00000174775; UniProt P01112 HRAS; hgnc HGNC:5173. Original Kegg Entry Description for “HRAS, C-BAS/HAS, C-H-RAS, C-HA-RAS1, CTLO, H-RASIDX, HAMSV, HRAS1, K-RAS, N-RAS, RASH1”: v-Ha-ras Harvey rat sarcoma viral oncogene homolog
- VEGF signaling pathway: symbol qual_VEGF_signaling_pathway; KEGG hsa04370; GO:0048010. Original Kegg Entry VEGF signaling pathway - Homo sapiens (human)
- ErbB signaling pathway: symbol qual_ErbB_signaling_pathway; KEGG hsa04012. Original Kegg Entry ErbB signaling pathway - Homo sapiens (human)
- MMP: symbol qual_MMP; KEGG hsa:4312; KEGG hsa:4313; KEGG hsa:4318; GeneID 4312; GeneID 4313; GeneID 4318; OMIM:120353; OMIM:120360. Original Kegg Entry Description for “MMP1, CLG, CLGN”: matrix metallopeptidase 1 (interstitial collagenase) (EC:3.4.24.7) Description for “MMP2, CLG4, CLG4A, MMP-II, MONA, TBE-1”: matrix metallopeptidase 2 (gelatinase A, 72kDa gelatinase, 72kDa type IV collagenase) Description for “MMP9, CLG4B, GELB, MANDP2, MMP-9”: matrix metallopeptidase 9 (gelatinase B, 92kDa gelatinase, 92kDa type IV collagenase)
- TYMP: symbol qual_TYMP; KEGG hsa:1890; GeneID 1890; OMIM:131222; Ensembl ENSG00000025708; UniProt P19971 TYMP; UniProt B2RBL3; UniProt E5KRG5; hgnc HGNC:3148. Original Kegg Entry Description for “TYMP, ECGF, ECGF1, MEDPS1, MNGIE, MTDPS1, PDECGF, TP, hPD-ECGF”: thymidine phosphorylase (EC:2.4.2.4)
- VEGFB: symbol qual_VEGFB; KEGG hsa:2277; KEGG hsa:5228; KEGG hsa:7422; KEGG hsa:7423; KEGG hsa:7424; GeneID 2277; GeneID 5228; GeneID 7422. Original Kegg Entry Description for “FIGF, VEGF-D, VEGFD”: c-fos induced growth factor (vascular endothelial growth factor D) Description for “PGF, D12S1900, PGFL, PLGF, PlGF-2, SHGC-10760”: placental growth factor Description for “VEGFA, MGC70609, MVCD1, VEGF, VPF”: vascular endothelial growth factor A Description for “VEGFB, VEGFL, VRF”: vascular endothelial growth factor B Description for “VEGFC, Flt4-L, VRP”: vascular endothelial growth factor C
- IL8: symbol qual_IL8; KEGG hsa:3576; GeneID 3576; OMIM:146930; Ensembl ENSG00000169429; UniProt P10145 CXCL8; hgnc HGNC:6025. Original Kegg Entry Description for “IL8, CXCL8, GCP-1, GCP1, LECT, LUCT, LYNAP, MDNCF, MONAP, NAF, NAP-1, NAP1”: interleukin 8
- THBS1: symbol qual_THBS1; KEGG hsa:7057; GeneID 7057; OMIM:188060; Ensembl ENSG00000137801; UniProt P07996 THBS1; hgnc HGNC:11785. Original Kegg Entry Description for “THBS1, THBS, THBS-1, TSP, TSP-1, TSP1”: thrombospondin 1
- EGFR: symbol qual_EGFR; KEGG hsa:1956; GeneID 1956; OMIM:131550; Ensembl ENSG00000146648; UniProt P00533 EGFR; hgnc HGNC:3236; EC 2.7.10.1. Original Kegg Entry Description for “EGFR, ERBB, ERBB1, HER1, PIG61, mENA”: epidermal growth factor receptor
- CDH1: symbol qual_CDH1; KEGG hsa:999; GeneID 999; OMIM:192090; Ensembl ENSG00000039068; UniProt P12830 CDH1; UniProt A8K1U7 CDH1; hgnc HGNC:1748. Original Kegg Entry Description for “CDH1, Arc-1, CD324, CDHE, ECAD, LCAM, UVO”: cadherin 1, type 1, E-cadherin (epithelial)
- ERBB2: symbol qual_ERBB2; KEGG hsa:2064; GeneID 2064; OMIM:164870; Ensembl ENSG00000141736; UniProt P04626 ERBB2; hgnc HGNC:3430; EC 2.7.10.1. Original Kegg Entry Description for “ERBB2, CD340, HER-2, HER-2/neu, HER2, MLN_19, NEU, NGL, TKR1”: v-erb-b2 erythroblastic leukemia viral oncogene homolog 2, neuro/glioblastoma derived oncogene homolog (avian)
- CDKN2A: symbol qual_CDKN2A; KEGG hsa:1029; GeneID 1029; OMIM:600160; Ensembl ENSG00000147889; UniProt P42771 CDKN2A; UniProt Q8N726 CDKN2A; UniProt A5X2G7 CDKN2A; UniProt G3XAG3 CDKN2A. Original Kegg Entry Description for “CDKN2A, ARF, CDK4I, CDKN2, CMM2, INK4, INK4A, MLM, MTS-1, MTS1, P14, P14ARF, P16, P16-INK4A, P16INK4, P16INK4A, P19, P19ARF, TP16”: cyclin-dependent kinase inhibitor 2A (melanoma, p16, inhibits CDK4)
- CDKN1A: symbol qual_CDKN1A; KEGG hsa:1026; GeneID 1026; OMIM:116899; Ensembl ENSG00000124762; UniProt P38936 CDKN1A; UniProt Q6FI05 CDKN1A; hgnc HGNC:1784. Original Kegg Entry Description for “CDKN1A, CAP20, CDKN1, CIP1, MDA-6, P21, SDI1, WAF1, p21CIP1”: cyclin-dependent kinase inhibitor 1A (p21, Cip1)
- MYC: symbol qual_MYC; KEGG hsa:4609; GeneID 4609; OMIM:190080; Ensembl ENSG00000136997; UniProt P01106 MYC; hgnc HGNC:7553. Original Kegg Entry Description for “MYC, MRTL, bHLHe39, c-Myc”: v-myc myelocytomatosis viral oncogene homolog (avian)
- RASSF1: symbol qual_RASSF1; KEGG hsa:11186; GeneID 11186; OMIM:605082; Ensembl ENSG00000068028; UniProt Q9NS23 RASSF1; UniProt Q5TZT2 RASSF1; hgnc HGNC:9882. Original Kegg Entry Description for “RASSF1, 123F2, NORE2A, RASSF1A, RDA32, REH3P21”: Ras association (RalGDS/AF-6) domain family member 1
- DAPK: symbol qual_DAPK; KEGG hsa:1612; KEGG hsa:1613; KEGG hsa:23604; GeneID 1612; GeneID 1613; GeneID 23604; OMIM:600831; OMIM:603289. Original Kegg Entry Description for “DAPK1, DAPK, DKFZp781I035”: death-associated protein kinase 1 (EC:2.7.11.1) Description for “DAPK3, FLJ36473, ZIP, ZIPK”: death-associated protein kinase 3 (EC:2.7.11.1) Description for “DAPK2, DRP-1, DRP1, MGC119312”: death-associated protein kinase 2 (EC:2.7.11.1)
- MDM2: symbol qual_MDM2; KEGG hsa:4193; GeneID 4193; OMIM:164785; Ensembl ENSG00000135679; UniProt Q00987 MDM2; hgnc HGNC:6973; EC 6.3.2.19. Original Kegg Entry Description for “MDM2, HDMX, MGC5370, MGC71221, hdm2”: Mdm2 p53 binding protein homolog (mouse)
- TP53: symbol qual_TP53; KEGG hsa:7157; GeneID 7157; OMIM:191170; Ensembl ENSG00000141510; UniProt P04637 TP53; UniProt Q53GA5; hgnc HGNC:11998. Original Kegg Entry Description for “TP53, FLJ92943, LFS1, P53, TRP53”: tumor protein p53
- E2F: symbol qual_E2F; KEGG hsa:1869; KEGG hsa:1870; KEGG hsa:1871; GeneID 1869; GeneID 1870; GeneID 1871; OMIM:189971; OMIM:600426. Original Kegg Entry Description for “E2F1, E2F-1, RBAP1, RBBP3, RBP3”: E2F transcription factor 1 Description for “E2F2, E2F-2”: E2F transcription factor 2 Description for “E2F3, DKFZp686C18211, E2F-3, KIAA0075, MGC104598”: E2F transcription factor 3
- RB1: symbol qual_RB1; KEGG hsa:5925; GeneID 5925; OMIM:614041; Ensembl ENSG00000139687; UniProt P06400 RB1; hgnc HGNC:9884. Original Kegg Entry Description for “RB1, OSRC, RB, p105-Rb, pRb, pp110”: retinoblastoma 1
- FGFR3: symbol qual_FGFR3; KEGG hsa:2261; GeneID 2261; OMIM:134934; Ensembl ENSG00000068078; UniProt P22607 FGFR3; UniProt Q0IJ44; hgnc HGNC:3690; EC 2.7.10.1. Original Kegg Entry Description for “FGFR3, ACH, CD333, CEK2, HSFGFR3EX, JTK4”: fibroblast growth factor receptor 3 (EC:2.7.10.1)
- CDK4: symbol qual_CDK4; KEGG hsa:1019; GeneID 1019; OMIM:123829; Ensembl ENSG00000135446; UniProt P11802 CDK4; hgnc HGNC:1773; EC 2.7.11.22. Original Kegg Entry Description for “CDK4, CMM3, MGC14458, PSK-J3”: cyclin-dependent kinase 4
- p53 signaling pathway: symbol qual_p53_signaling_pathway; KEGG hsa04115. Original Kegg Entry p53 signaling pathway - Homo sapiens (human)
- CCND1: symbol qual_CCND1; KEGG hsa:595; GeneID 595; OMIM:168461; Ensembl ENSG00000110092; UniProt P24385 CCND1; UniProt Q6FI00; hgnc HGNC:1582. Original Kegg Entry Description for “CCND1, BCL1, D11S287E, PRAD1, U21B31”: cyclin D1
- MAPK signaling pathway: symbol qual_MAPK_signaling_pathway; KEGG hsa04010. Original Kegg Entry MAPK signaling pathway - Homo sapiens (human)
- RPS6KA5: symbol qual_RPS6KA5; KEGG hsa:9252; GeneID 9252; OMIM:603607; Ensembl ENSG00000100784; UniProt O75582 RPS6KA5; UniProt Q9UG98; hgnc HGNC:10434; EC 2.7.11.1. Original Kegg Entry Description for “RPS6KA5, MGC1911, MSK1, MSPK1, RLPK”: ribosomal protein S6 kinase, 90kDa, polypeptide 5 (EC:2.7.11.1)
- EGF: symbol qual_EGF; KEGG hsa:1950; GeneID 1950; OMIM:131530; Ensembl ENSG00000138798; UniProt P01133 EGF; UniProt E7EVD2 EGF; hgnc HGNC:3229. Original Kegg Entry Description for “EGF, HOMG4, URG”: epidermal growth factor
- Cell cycle: symbol qual_Cell_cycle; KEGG hsa04110; GO:0000278. Original Kegg Entry Cell cycle - Homo sapiens (human)
- MAPK: symbol qual_MAPK; KEGG hsa:5594; KEGG hsa:5595; GeneID 5594; GeneID 5595; OMIM:176948; OMIM:601795; Ensembl ENSG00000100030; Ensembl ENSG00000102882. Original Kegg Entry Description for “MAPK1, ERK, ERK2, ERT1, MAPK2, P42MAPK, PRKM1, PRKM2, p38, p40, p41, p41mapk”: mitogen-activated protein kinase 1 Description for “MAPK3, ERK-1, ERK1, ERT2, HS44KDAP, HUMKER1A, MGC20180, P44ERK1, P44MAPK, PRKM3, p44-ERK1, p44-MAPK”: mitogen-activated protein kinase 3
- MAP2K: symbol qual_MAP2K; KEGG hsa:5604; KEGG hsa:5605; GeneID 5604; GeneID 5605; OMIM:176872; OMIM:601263; Ensembl ENSG00000169032; Ensembl ENSG00000126934. Original Kegg Entry Description for “MAP2K1, MAPKK1, MEK1, MKK1, PRKMK1”: mitogen-activated protein kinase kinase 1 (EC:2.7.12.2) Description for “MAP2K2, FLJ26075, MAPKK2, MEK2, MKK2, PRKMK2”: mitogen-activated protein kinase kinase 2 (EC:2.7.12.2)
- BRAF: symbol qual_BRAF; KEGG hsa:369; KEGG hsa:5894; KEGG hsa:673; GeneID 369; GeneID 5894; GeneID 673; OMIM:311010; OMIM:164760. Original Kegg Entry Description for “ARAF, A-RAF, ARAF1, PKS2, RAFA1”: v-raf murine sarcoma 3611 viral oncogene homolog (EC:2.7.11.1) Description for “RAF1, CRAF, NS5, Raf-1, c-Raf”: v-raf-1 murine leukemia viral oncogene homolog 1 Description for “BRAF, B-RAF1, BRAF1, FLJ95109, MGC126806, MGC138284, NS7, RAFB1”: v-raf murine sarcoma viral oncogene homolog B1 (EC:2.7.11.1)
- NRAS: symbol qual_NRAS; KEGG hsa:3265; KEGG hsa:3845; KEGG hsa:4893; GeneID 3265; GeneID 3845; GeneID 4893; OMIM:190020; OMIM:190070. Original Kegg Entry Description for “HRAS, C-BAS/HAS, C-H-RAS, C-HA-RAS1, CTLO, H-RASIDX, HAMSV, HRAS1, K-RAS, N-RAS, RASH1”: v-Ha-ras Harvey rat sarcoma viral oncogene homolog Description for “KRAS, C-K-RAS, K-RAS2A, K-RAS2B, K-RAS4A, K-RAS4B, KI-RAS, KRAS1, KRAS2, NS, NS3, RASK2”: v-Ki-ras2 Kirsten rat sarcoma viral oncogene homolog Description for “NRAS, ALPS4, N-ras, NRAS1, NS6”: neuroblastoma RAS viral (v-ras) oncogene homolog
- undefined: symbol qual_undefined; KEGG hsa:1019; KEGG hsa:595. Original Kegg Entry This species is a group, consisting of 2 components: CDK4 CCND1

Logical rules
- NRAS: 
   inputs: FGFR3 (regulates)
- BRAF: 
   inputs: HRAS (activates)
- BRAF: 
   inputs: NRAS (activates)
- MAP2K: 
   inputs: BRAF (activates)
- MAPK: 
   inputs: MAP2K (activates)
- RPS6KA5: 
   inputs: MAPK (activates)
- RB1: 
   inputs: undefined (activates)
- RB1: 
   inputs: E2F (regulates)
- ERBB2: 
   inputs: EGF (activates)
- EGFR: 
   inputs: EGF (activates)
- TP53: 
   inputs: MDM2 (inhibits)
- NRAS: 
   inputs: RASSF1 (regulates)
- MAPK: 
   inputs: DAPK (regulates)
- MDM2: 
   inputs: CDKN2A (regulates)
- undefined: 
   inputs: CDKN1A (regulates)
- undefined: 
   inputs: CDKN2A (regulates)